MNXR114339: 6-deoxy-6-sulfo-D-glucopyranose:NAD+ 1-oxidoreductase

Reaction: NADH + 6-deoxy-6-sulfo-D-glucono-1,5-lactone + H(+) = 6-sulfo-D-quinovose + NAD(+)
Mass and charge balanced.
EC numbers: 1.1.1.390 (sulfoquinovose 1-dehydrogenase)

The same reaction in each source database:
- KEGG R11036 (6-deoxy-6-sulfo-D-glucopyranose:NAD+ 1-oxidoreductase): Sulfoquinovose + NAD+ <=> 6-Deoxy-6-sulfo-D-glucono-1,5-lactone + NADH + H+
- MetaCyc RXN-17096: 6-sulfo-D-quinovose + NAD+ => 6-deoxy-6-sulfo-D-glucono-1,5-lactone + NADH + H+
- Rhea 47896: 6-sulfo-D-quinovose + NAD(+) = 6-deoxy-6-sulfo-D-glucono-1,5-lactone + NADH + H(+)
- ModelSEED rxn45299: NAD + sulfoquinovose = NADH + H+ + 6-deoxy-6-sulfo-D-glucono-1,5-lactone
